EC 1.11.2.1, unspecific peroxygenase (SABIO-RK enzyme)
Other names: substrate:hydrogen peroxide oxidoreductase (RH-hydroxylating or -epoxidising); aromatic peroxygenase; mushroom peroxygenase; haloperoxidase-peroxygenase; Agrocybe aegerita peroxidase
Class: Oxidoreductases > Acting on a peroxide as acceptor (peroxidases) > Peroxygenases

Reactions measured:
- H2O2 + 2,2'-Azino-bis(3-ethylbenzthiazoline-6-sulfonic acid) <-> 2 H2O + Oxidized 2,2'-azino-bis(3-ethylbenzthiazoline-6-sulfonic acid)
- H2O2 + 2,6-Dimethoxyphenol <-> 2 H2O + Oxidized donor
- H2O2 + Veratryl alcohol <-> 2 H2O + Veratraldehyde
- H2O2 + Naphthalene <-> H2O + alpha-Naphthol
- H2O2 + Benzyl alcohol <-> 2 H2O + Benzaldehyde